DBNL: pathway-derived functional interactions
Reactome functional interaction network. Organism: Homo sapiens.

- DBNL acts on [activation] MAP3K1, MAP3K7.
- DBNL is acted on by [activation] CD247, CD3D, CD3E, CD3G, CD4, HLA-DRA, HLA-DRB1, LCK, TRAV3, TRB, ZAP70.
- DBNL is acted on by [catalysis] CASP3.
- DBNL is functionally linked, without direction, to [same complex, shared input] CRK, CRKL, DLG2, DLG3, DLG4, DLGAP1, DLGAP2, DLGAP3, DLGAP4, GRAP2, LAT, LCP2, MAP4K1, NLGN1, NLGN2, NLGN3, NLGN4X, NLGN4Y, NRXN1, NRXN2, NRXN3, SHANK1, SHANK2, SHANK3.